Ccdc47 (MGI:MGI:1914413)
Organism: Mus musculus
Type: Gene Ontology causal activity model

Annotated activities:
- Ccdc47 has calcium ion binding [direct assay: PMID 17204322]
- Ccdc47 acts causally upstream of or within endoplasmic reticulum organization [mutant phenotype: PMID 25009997]
- Ccdc47 acts causally upstream of or within embryo development [mutant phenotype: PMID 17204322]
- Ccdc47 acts causally upstream of or within ERAD pathway [mutant phenotype: PMID 25009997]
- Ccdc47 acts causally upstream of or within post-embryonic development [mutant phenotype: PMID 17204322]
- Ccdc47 acts causally upstream of or within ER overload response [mutant phenotype: PMID 17204322]
- Ccdc47 acts causally upstream of or within calcium ion homeostasis [mutant phenotype: PMID 17204322]
Other statements:
- Ccdc47 (located in endoplasmic reticulum) [direct assay: PMID 17204322]
- Ccdc47 (located in rough endoplasmic reticulum (part of enterocyte)) [direct assay: PMID 25009997]
- Ccdc47 (located in rough endoplasmic reticulum (part of extraembryonic endoderm; part of endodermal cell)) [direct assay: PMID 25009997]